V4-6: pathway-derived functional interactions
Reactome functional interaction network. Organism: Homo sapiens.

- V4-6 acts on [catalysis, same complex, shared input] VAV1, VAV2, VAV3.
- V4-6 acts on [catalysis] BTK, C2, C4A, C4B, GAB2, GRAP2, GRB2, ITK, LAT, LAT2, LCP2, PRKCQ, RAC1, SHC1, SOS1, TEC.
- V4-6 acts on and is acted on by [activation, catalysis, same complex, shared input] C1QA, C1QB, C1QC.
- V4-6 acts on and is acted on by [catalysis, same complex, shared input] CD247, CD3G, FCGR1A, FCGR2A, FCGR3A, IGHG1, IGHG2, IGHG3, IGHG4, IGHV, IGHV1-2, IGHV1-46, IGHV1-69, IGHV2-5, IGHV2-70, IGHV3-11, IGHV3-13, IGHV3-23, IGHV3-30, IGHV3-33, IGHV3-48, IGHV3-53, IGHV3-7, IGHV3-9, IGHV4-34, IGHV4-39, IGHV4-59, IGHV7-81, IGLC1, IGLC2, IGLC3, IGLC6, IGLC7, PLCG1, PLCG2, SYK.
- V4-6 acts on and is acted on by [catalysis, shared input] IGKC, IGKV1-12, IGKV1-16, IGKV1-17, IGKV1-33, IGKV1-39, IGKV1-5, IGKV1D-12, IGKV1D-16, IGKV2-29, IGKV2-30, IGKV2D-28, IGKV2D-30, IGKV2D-40, IGKV3-11, IGKV3-15, IGKV3-20, IGKV3D-20, IGKV4-1, IGKV5-2, IGLV, IGLV1-40, IGLV1-44, IGLV1-47, IGLV1-51, IGLV2-11, IGLV2-14, IGLV2-23, IGLV2-8, IGLV3-1, IGLV3-19, IGLV3-21, IGLV3-25, IGLV3-27, IGLV6-57, IGLV7-43, V1-11, V1-13, V1-16, V1-20, V1-3, V1-5, V1-7, V1-9, V2-11, V2-15, V2-17, V2-19, V2-8, V3-2, V3-3, V3-4, V4-1, V4-2, V5-1, V5-4, V5-6.
- V4-6 is acted on by [activation] CRP.
- V4-6 is acted on by [catalysis, same complex] LYN.
- V4-6 is acted on by [catalysis] FGR, FYN, HCK, SRC, YES1.
- V4-6 is functionally linked, without direction, to [same complex, shared input] CRK, DOCK1, ELMO1, ELMO2, FCAMR, FCER1A, FCER1G, FCGR2B, MS4A2, PIK3CA, PIK3CB, PIK3R1, PIK3R2, SERPING1.
- V4-6 is functionally linked, without direction, to [same complex] AMBP, C1R, C1S, IGHA1, IGHA2, IGHE, JCHAIN.
- V4-6 is functionally linked, without direction, to [shared input] ACTR2, ACTR3, ARPC1A, ARPC1B, ARPC2, ARPC3, ARPC4, ARPC5, MYH2, MYO1C.